microRNA: hsa-miR-34c-3p
Species: Homo sapiens
Database: DIANA-TarBase

Experimentally supported targets (101):
ADCY6, AKT3, AMMECR1L, ARF3, ARFGEF2, ATP13A3, ATP5F1A, BCAT1, BMPER, BRD8, CACUL1, CANT1, CAPZA1, CCPG1, CCT6A, CD164, CD44, CD47, CDK5RAP2, CHD2, CHP1, CLSTN2, CMTM6, CNTN1, COPG1,
CSGALNACT2, CTNNA1, DNAJC5, EIF5B, ELK4, EXOSC2, FAM222B, FBXO11, FOXN2, GADD45A, GATA6, GDI1, GNS, HECTD1, HS2ST1, HSF2, HSPA9, IPO7, IRAK1, KBTBD2, KDM1A, KDM6B, KIF5B, LMNB2, MBTPS2,
MCF2L, MIER1, MYCBP2, NFAT5, NPLOC4, OGT, PAFAH1B2, PARVA, PEG10, PHLPP1, PIK3C2A, PLEKHB2, PLK3, PPIG, PPT1, PRKAR2B, PTBP3, PXDN, RAB3GAP2, RBM12B, RBSN, RCAN1, SCRIB, SCRN1, SECISBP2L,
SLC7A11, SMARCC1, SNAP91, STX12, TGFBR1, THRB, TIPARP, TLNRD1, TMED7, TMEM107, TMEM68, TNPO1, TRAK2, TTC39B, UBE2D3, USP34, WASF1, WASF2, WDFY1, WWTR1, XRCC6, ZBED4, ZNF224, ZNF557, ZNF587,
ZNF83
